MNXR200978: reaction in the MetaNetX namespace

Reaction: 1'-[1,2-di-(9Z-octadecenoyl)-sn-glycero-3-phospho]-3'-[1-(9Z-octadecenoyl)-2-hexadecanoyl-sn-glycero-3-phospho]-glycerol (MNXM1105479) + 1-hexadecanoyl-sn-glycero-3-phosphocholine (MNXM1107742) = 1'-[1,2-di-(9Z-octadecenoyl)-sn-glycero-3-phospho]-3'-[1-(9Z-octadecenoyl)-sn-glycero-3-phospho]-glycerol (MNXM146031) + 1,2-dihexadecanoyl-sn-glycero-3-phosphocholine (MNXM32122)
Mass and charge balanced.
Compounds:
- 1'-[1,2-di-(9Z-octadecenoyl)-sn-glycero-3-phospho]-3'-[1-(9Z-octadecenoyl)-2-hexadecanoyl-sn-glycero-3-phospho]-glycerol (MNXM1105479; chebi:173221), C79H146O17P2, charge -2, SMILES CCCCCCCC/C=C\CCCCCCCC(=O)OC[C@H](COP(=O)([O-])OCC(O)COP(=O)([O-])OC[C@@H](COC(=O)CCCCCCC/C=C\CCCCCCCC)OC(=O)CCCCCCCCCCCCCCC)OC(=O)CCCCCCC/C=C\CCCCCCCC
- 1-hexadecanoyl-sn-glycero-3-phosphocholine (MNXM1107742; chebi:72998), C24H50NO7P, charge 0, SMILES CCCCCCCCCCCCCCCC(=O)OC[C@@H](O)COP(=O)([O-])OCC[N+](C)(C)C
- 1'-[1,2-di-(9Z-octadecenoyl)-sn-glycero-3-phospho]-3'-[1-(9Z-octadecenoyl)-sn-glycero-3-phospho]-glycerol (MNXM146031; chebi:77259), C63H116O16P2, charge -2, SMILES CCCCCCCC/C=C\CCCCCCCC(=O)OC[C@@H](O)COP(=O)([O-])OCC(O)COP(=O)([O-])OC[C@@H](COC(=O)CCCCCCC/C=C\CCCCCCCC)OC(=O)CCCCCCC/C=C\CCCCCCCC
- 1,2-dihexadecanoyl-sn-glycero-3-phosphocholine (MNXM32122; chebi:72999), C40H80NO8P, charge 0, SMILES CCCCCCCCCCCCCCCC(=O)OC[C@H](COP(=O)([O-])OCC[N+](C)(C)C)OC(=O)CCCCCCCCCCCCCCC

The same reaction in each source database:
- Rhea 67756: 1'-[1,2-di-(9Z-octadecenoyl)-sn-glycero-3-phospho]-3'-[1-(9Z-octadecenoyl)-2-hexadecanoyl-sn-glycero-3-phospho]-glycerol + 1-hexadecanoyl-sn-glycero-3-phosphocholine = 1'-[1,2-di-(9Z-octadecenoyl)-sn-glycero-3-phospho]-3'-[1-(9Z-octadecenoyl)-sn-glycero-3-phospho]-glycerol + 1,2-dihexadecanoyl-sn-glycero-3-phosphocholine
